Cephalosporins - oral agents
KEGG reference pathway map07013
Class: Pathway map

Compounds
* Cephalosporin C (C00916)

Related pathways
* Penicillin and cephalosporin biosynthesis (map00311)
* Cephalosporins - parenteral agents (map07012)

References
* Fukai S. [New Drugs Today (6th ed)] (In Japanese) Jiho (1995)
* Walter S. Drug Discovery: A History Wiley (2005)
* Bertram GK (ed). Basic & Clinical Pharmacology (9th ed) Lange (2004)
* Matsumoto K. [Cephem Antibiotics] (In Japanese) Iyaku journal (1991)
* Jones RN and Barry AL. Beta-lactamase hydrolysis and inhibition studies of the new 1-carbacephem LY163892. Eur J Clin Microbiol 6:570-1 (1987) PMID:3501757
